SynGO synapse annotation of Nxph1
Organism: Mus musculus
Type: Gene Ontology causal activity model
Rationale: Figure 4, 8: immunoEM showed neurexophilin-1 (Nxph1) localization to the synaptic clefts of symmetric (inhibitory) and asymmetric, presumably excitatory, synapses. Note that neurexophilin-1 (Nxph1) is only expressed in a subpopulation of neurons, as also described by Missler M, et al. 1998 (PMID:9570794).. Experimental description: Figure 4: "Several Nxph1-GFPtg/+ transgenic mouse lines express the fusion protein as evidenced by immunoblots of brain lysates." SI Materials and Methods: "For overexpression of Nxph1- GFP under the Thy1.2 promoter, a transgenic vector was constructed using plasmid pCMVD2 [full-length Nxph1 (3)]. EGFP was inserted (junctional amino acid sequence: Nxph1 . . . PYFPSGPGPG MVSKGEE ...EGFP... GMDELYKPG stop . . . Nxph1 3 ' -UTR) and transferred to pEX21 (4) to generate pThyNxph1C ' EGFP."

Annotated activities:
1. activity of Nxph1 [electron microscopy, over expression analysis: PMID 24639499]
   occurs in: synaptic cleft [PMID 24639499]

Gene products: Nxph1